Glycan: (Gal)4 (GalNAc)2 (GlcNAc)3 (LFuc)1 (Neu5Ac)1 (S)1 (Ser/Thr)1
KEGG glycan G05382

## Properties
Mass: 2182 (Ser/Thr)
Composition: (Gal)4 (GalNAc)2 (GlcNAc)3 (LFuc)1 (Neu5Ac)1 (S)1 (Ser/Thr)1

## Cross-references
CCSD
GlyTouCan: G90074LQ
JCGGDB: JCGG-STR030426
